Equation: carnosine + S-adenosyl-L-methionine = anserine + S-adenosyl-L-homocysteine + H(+)
Left side:
- carnosine [carnosine zwitterion]: CHEBI:57485; formula C9H14N4O3, charge 0; SMILES [NH3+]CCC(=O)N[C@@H](Cc1c[nH]cn1)C(=O)[O-]
- S-adenosyl-L-methionine [S-adenosyl-L-methionine zwitterion]: CHEBI:59789; formula C15H23N6O5S, charge 1; SMILES C[S+](CC[C@H]([NH3+])C(=O)[O-])C[C@H]1O[C@@H](n2cnc3c(N)ncnc32)[C@H](O)[C@@H]1O
Right side:
- anserine [anserine zwitterion]: CHEBI:58445; formula C10H16N4O3, charge 0; SMILES Cn1cncc1C[C@H](NC(=O)CC[NH3+])C(=O)[O-]
- S-adenosyl-L-homocysteine [S-adenosyl-L-homocysteine zwitterion]: CHEBI:57856; formula C14H20N6O5S, charge 0; SMILES Nc1ncnc2c1ncn2[C@@H]1O[C@H](CSCC[C@H]([NH3+])C(=O)[O-])[C@@H](O)[C@H]1O
- H(+) [hydron]: CHEBI:15378; formula H, charge 1; SMILES [H+]
Reaction SMILES (left to right): [NH3+]CCC(=O)N[C@@H](CC1=CNC=N1)C(=O)[O-].C[S+](CC[C@H]([NH3+])C(=O)[O-])C[C@H]1O[C@@H](N2C=NC3=C2N=CN=C3N)[C@H](O)[C@@H]1O>>CN1C=NC=C1C[C@H](NC(=O)CC[NH3+])C(=O)[O-].NC1=NC=NC2=C1N=CN2[C@@H]1O[C@H](CSCC[C@H]([NH3+])C(=O)[O-])[C@@H](O)[C@H]1O.[H+]
Status: approved, chemically balanced.

Enzymes curated in Swiss-Prot (9 proteins, 8 organisms):
- Gallus gallus (Chicken): CARNMT1 (F1N9S8; experimental; PMID:26001783); (U3NEE3; experimental; PMID:23705015)
- Homo sapiens (Human): CARNMT1 (Q8N4J0; physiological direction left-to-right; experimental; PMID:26001783, PMID:29463897, PMID:37612136)
- Rattus norvegicus (Rat): Carnmt1 (Q5BJZ6; experimental; PMID:26001783)
- Saccharomyces cerevisiae (strain ATCC 204508 / S288c) (Baker's yeast): YNL092W (P53934; experimental; PMID:26001783)
- Dictyostelium discoideum (Social amoeba): DDB_G0282239 (Q54ST2; by similarity)
- Drosophila melanogaster (Fruit fly): unmet (Q9I7X6; by similarity)
- Mus musculus (Mouse): Carnmt1 (Q80UY1; by similarity)
- Schizosaccharomyces pombe (strain 972 / ATCC 24843) (Fission yeast): SPBC1778.07 (Q9Y7J3; by similarity)

Literature: PMID:23705015, PMID:26001783

Enzyme classification: EC 2.1.1.22, carnosine N-methyltransferase
Gene Ontology function: GO:0030735 carnosine N-methyltransferase activity
Cross-references: MetaCyc CARNOSINE-N-METHYLTRANSFERASE-RXN; Reactome R-HSA-8876789.3; KEGG R02144
Rhea entry RHEA:14205.
